Pathway: protoporphyrin-IX biosynthesis
Organism: Methanococcus vannielii (strain ATCC 35089 / DSM 1224 / JCM 13029 / OCM 148 / SB)

Class: Porphyrin-containing compound metabolism

Sub-pathway: 5-aminolevulinate from L-glutamyl-tRNA(Glu)
Step 1 of 2: Glutamyl-tRNA reductase, gene hemA (Mevan_1100), UniProt A6UR78, EC 1.2.1.70
  (S)-4-amino-5-oxopentanoate + tRNA(Glu) + NADP(+) = L-glutamyl-tRNA(Glu) + NADPH + H(+) [RHEA:12344]
  Evidence for the pathway: by sequence model
Step 2 of 2: Glutamate-1-semialdehyde 2,1-aminomutase, gene hemL (Mevan_1237), UniProt A6URL2, EC 5.4.3.8
  (S)-4-amino-5-oxopentanoate = 5-aminolevulinate [RHEA:14265]
  Cofactors: pyridoxal 5'-phosphate
  Location: Cytoplasm
  Evidence for the pathway: by sequence model
